One subsystem of OptFlux repository model iRsp1095, a genome-scale metabolic model of an organism that the file does not name: 20 reactions.

- H + GTP + H2O <-> Formamidopyrimidinenucleosidetriphosphate in the cytosol. putative GTP cyclohydrolase, no gene assigned.
- H2O + Formamidopyrimidinenucleosidetriphosphate <-> H + Formate + 2,5-Diaminopyrimidinenucleosidetriphosphate in the cytosol. putative GTP cyclohydrolase, no gene assigned.
- Formate + Tetrahydrofolate + ATP -> 10-Formyltetrahydrofolate + Orthophosphate + ADP in the cytosol. formate--tetrahydrofolate ligase, no gene assigned.
- 10-Formyltetrahydrofolate + ATP + L-Glutamate <-> H + Orthophosphate + 10-FormyltetrahydrofolylL-glutamate + ADP in the cytosol. RXN0331, no gene assigned.
- 5,10-Methenyltetrahydrofolate + H2O <-> 10-Formyltetrahydrofolate + H in the cytosol. bifunctional 5,10-methylene-tetrahydrofolate dehydrogenase/5,10-methylene-tetrahydrofolate cyclohydrolase, no gene assigned.
- 10-Formyltetrahydrofolate + H2O <-> H + Formate + Tetrahydrofolate in the cytosol. formyltetrahydrofolate deformylase, no gene assigned.
- Tetrahydrofolate + ATP + L-Glutamate <-> H + Orthophosphate + Tetrahydrofolyl-[Glu](2) + ADP in the cytosol. folylpolyglutamate synthetase, no gene assigned.
- Tetrahydrofolate + NADP <-> Dihydrofolate + H + NADPH in the cytosol. dihydrofolate reductase, no gene assigned.
- ATP + L-Glutamate + Dihydropteroate <-> Dihydrofolate + H + Orthophosphate + ADP in the cytosol. folylpolyglutamate synthetase, no gene assigned.
- Dihydrofolate + NADP <-> H + Folate + NADPH in the cytosol. dihydrofolate reductase, no gene assigned.
- 2 H + Folate + 2 NADPH -> Tetrahydrofolate + 2 NADP in the cytosol. dihydrofolate reductase, no gene assigned.
- 2,5-Diaminopyrimidinenucleosidetriphosphate <-> 2,5-Diamino-6-(5'-triphosphoryl-3',4'-trihydroxy-2'-oxopentyl)- in the cytosol. putative GTP cyclohydrolase, no gene assigned.
- 2-Amino-4-hydroxy-6-(erythro-1,2,3-trihydroxypropyl)dihydropteridine + H2O <-> 2,5-Diamino-6-(5'-triphosphoryl-3',4'-trihydroxy-2'-oxopentyl)- in the cytosol. putative GTP cyclohydrolase, no gene assigned.
- 2-Amino-4-hydroxy-6-(erythro-1,2,3-trihydroxypropyl)dihydropteridine + 3 H2O -> 3 H + 3 Orthophosphate + 2-Amino-4-hydroxy-6-(D-erythro-1,2,3-trihydroxypropyl)-7,8- in the cytosol. RXN1342, no gene assigned.
- 2-Amino-4-hydroxy-6-(D-erythro-1,2,3-trihydroxypropyl)-7,8- <-> Glycolaldehyde + 2-Amino-4-hydroxy-6-hydroxymethyl-7,8-dihydropteridine in the cytosol. dihydroneopterin aldolase, no gene assigned.
- ATP + 2-Amino-4-hydroxy-6-hydroxymethyl-7,8-dihydropteridine <-> 2-Amino-7,8-dihydro-4-hydroxy-6-(diphosphooxymethyl)pteridine + AMP in the cytosol. 2-amino-4-hydroxy-6-hydroxymethyldihydropteridine pyrophosphokinase, no gene assigned.
- 4-Aminobenzoate + 2-Amino-7,8-dihydro-4-hydroxy-6-(diphosphooxymethyl)pteridine -> Diphosphate + H + Dihydropteroate in the cytosol. dihydropteroate synthase, no gene assigned.
- 4-Aminobenzoate + 2-Amino-4-hydroxy-6-hydroxymethyl-7,8-dihydropteridine <-> H2O + Dihydropteroate in the cytosol. dihydropteroate synthase, no gene assigned.
- L-Glutamine + Chorismate <-> 4-Amino-4-deoxychorismate + L-Glutamate in the cytosol. aminodeoxychorismate synthase, no gene assigned.
- 4-Amino-4-deoxychorismate -> 4-Aminobenzoate + H + Pyruvate in the cytosol. hypothetical protein, no gene assigned.

Subsystem: Folate biosynthesis